MAF (v-maf musculoaponeurotic fibrosarcoma oncogene homolog (avian))
Signalling relations curated in SPIKE. Organism: Homo sapiens.

- Member of: MAF (family)
- Upstream: PAX6 activates (+) MAF by transcription regulation [Reza HM 2002, PMID 12128206]
- Downstream: MAF activates (+) IL10 by transcription regulation [Cao 2005, PMID 15749884]
- Downstream: MAF activates (+) NFE2L2 by physical interaction [Li 2008, PMID 18694732]
- Downstream: MAF activates (+) CRYAA by transcription regulation [Ring BZ 2000, PMID 10603348]
- Downstream: MAF activates (+) CRYAB by transcription regulation [Ring BZ 2000, PMID 10603348] [Ashery-Padan 2000, PMID 11069887]
- Interacts with: CSNK2B (IP) [PMID 16713569]; SOX9 [PMID 12381733]